Pathway figure: P38 pathway, a major pleiotropic cascade that transduces stress and metastatic signals in endothelial cells
Paper: The p38 pathway, a major pleiotropic cascade that transduces stress and metastatic signals in endothelial cells. Isabelle Corre, et al. Oncotarget. 2017 Aug 15;8(33):55684-55714. PMC5589692, F7
Automatic matches of the figure's words to Homo sapiens gene names (unchecked): CDH5, CTNNB1, SRC

Caption: Adhesion of colon cancer cells to endothelial cells expressing E-selectin induces a reverse signaling in the cancer cells that increases their motile potential, and a forward signaling in the endothelial cells that increases inter-endothelial permeability and enables extravasation. For example, adhesion of colon carcinoma cells to endothelial cells involves the binding of E-selectin on endothelial cells to Death Receptor-3 (DR3) on cancer cells. This interaction induces the reverse activation of p38, ERK and PI3 kinases in cancer cells, which increases their motile and survival potentials. In contrast, caspases (3 and 8) are not activated and caspase-dependent apoptosis is impaired. Reciprocally, the interaction between DR3 and E-selectin triggers the forward activation of the same MAP kinase pathways in endothelial cells. This results in myosin-light chain (MLC)-mediated cell retraction and in dissociation via ERK and Src activation of the VE-cadherin/β–Catenin complex and thereby destruction of adherens junctions leading to increased endothelial permeability and extravasation of cancer cells.
